Calcium
Organism: Homo sapiens
Source: UniProt keyword, keyword

Members (949):
1. ACAN, ACER1, ACER2, ACER3, ACTN1, ACTN2, ACTN3, ACTN4, ADAMTS1, ADAMTS13, ADGRE1, ADGRE2, ADGRE3, ADGRE4P, ADGRE5, ADGRG6, ADGRL3, ADGRL4, ADGRV1, AGRN, AIF1, AIF1L, ALB, ALOX15, ALOX15B, ALOX5, ALPG, ALPI, ALPL, ALPP, AMY1A, AMY1B, AMY1C, AMY2A, AMY2B, ANGPT2, ANO1, ANO2, ANO6, ANXA1, ANXA11, ANXA13, ANXA2, ANXA2P2, ANXA3, ANXA4, ANXA5, ANXA6, ANXA7, ANXA8
2. ANXA8L1, AOAH, AOC1, AOC2, AOC3, APAF1, APCS, ARSA, ARSB, ARSD, ARSF, ARSG, ARSH, ARSI, ARSJ, ARSK, ARSL, ASAH2, ASGR1, ASGR2, ASIC1, ASPH, ASPN, ASTN2, ATP2A1, ATP2A2, ATP2A3, ATP2B1, ATP2B2, ATP2B3, ATP2B4, ATP2C1, ATP2C2, AVIL, B4GALT6, BAIAP3, BEST1, BEST2, BEST3, BEST4, BGLAP, BMP1, BSPRY, C1S, C2CD5, CABCOCO1, CABP1, CABP2, CABP4, CABP5
3. CABP7, CABS1, CABYR, CACHD1, CACNA1A, CACNA1B, CACNA1C, CACNA1D, CACNA1E, CACNA1F, CACNA1G, CACNA1H, CACNA1I, CACNA1S, CACNA2D1, CACNA2D2, CACNA2D3, CACNA2D4, CACNB1, CACNB2, CACNB3, CACNB4, CACNG1, CACNG2, CACNG3, CACNG4, CACNG6, CACNG7, CACNG8, CADM3, CADPS, CADPS2, CALB1, CALB2, CALHM1, CALHM3, CALM1, CALM2, CALM3, CALML3, CALML5, CALML6, CALN1, CALR, CALU, CAMK1D, CAMK4, CANT1, CANX, CAPN1
4. CAPN11, CAPN12, CAPN14, CAPN2, CAPN3, CAPN8, CAPN9, CAPNS1, CAPNS2, CAPRIN2, CAPS, CAPS2, CAPSL, CASQ1, CASQ2, CASR, CATSPER1, CATSPER2, CATSPER3, CATSPER4, CBL, CBLB, CBLC, CCBE1, CD209, CD248, CD320, CDH1, CDH10, CDH11, CDH12, CDH13, CDH15, CDH16, CDH17, CDH18, CDH19, CDH2, CDH20, CDH22, CDH23, CDH24, CDH26, CDH3, CDH4, CDH5, CDH6, CDH7, CDH8, CDH9
5. CDHR1, CDHR2, CDHR3, CDHR4, CDHR5, CELA1, CELSR1, CELSR2, CELSR3, CERK, CETN1, CETN2, CETN3, CFI, CGREF1, CHGA, CHP1, CHP2, CHRNA10, CHRNA9, CIB1, CIB2, CIB3, CIB4, CLCA1, CLCA2, CLCNKA, CLCNKB, CLEC17A, CLEC4A, CLEC4C, CLEC4D, CLEC4E, CLEC4M, CLEC6A, CLGN, CLSTN1, CLSTN2, CLSTN3, CLTA, CLTB, CLXN, CNGA1, CNGA2, CNGA3, CNGA4, CNGB1, COL10A1, COL11A1, COL11A2
6. COL1A1, COL1A2, COL27A1, COL2A1, COL3A1, COL5A1, COL5A2, COLEC10, COLEC11, COLEC12, COMP, CPNE1, CPNE2, CPNE3, CPNE4, CPNE5, CPNE6, CPNE7, CPNE8, CPNE9, CRACR2A, CRB1, CRB2, CRELD1, CRELD2, CRNN, CRP, CUBN, DAGLA, DAGLB, DCHS1, DCHS2, DDR1, DGKA, DGKB, DGKG, DHH, DLK2, DMD, DNASE1, DNASE1L2, DNASE1L3, DNER, DOC2A, DOC2B, DSC1, DSC2, DSC3, DSG1, DSG2
7. DSG3, DSG4, DSPP, DST, DUOX1, DUOX2, DYSF, EDIL3, EEF2K, EFCAB11, EFCAB12, EFCAB13, EFCAB14, EFCAB3, EFCAB5, EFCAB6, EFCAB7, EFCAB9, EFEMP1, EFEMP2, EFHB, EFHD1, EFHD2, EGFL6, EGFL7, EGFL8, EHD1, EHD2, EHD3, EHD4, ENPEP, ENPP1, ENPP2, ENPP3, ENTPD1, ENTPD2, ENTPD3, ENTPD4, ENTPD5, ENTPD6, ENTPD7, ENTPD8, EPS15, EPS15L1, EPX, ESYT1, ESYT2, ESYT3, EYS, F10
8. F13A1, F2, F5, F7, F8, F9, FAH, FAM20C, FAT1, FAT2, FAT3, FAT4, FBLN1, FBLN2, FBLN5, FBLN7, FBN1, FBN2, FBN3, FBP2, FBXL2, FCER2, FCN1, FCN2, FCN3, FER1L5, FER1L6, FGA, FGG, FIBCD1, FKBP10, FKBP14, FKBP7, FKBP8, FKBP9, FKBP9P1, FLG, FLG2, FOLH1, FRAS1, FREM1, FREM2, FREM3, FSCB, FSTL4, FSTL5, FURIN, GALNS, GAS6, GCA
9. GJB2, GLCE, GNPTAB, GNS, GPD2, GRID2, GRIN1, GRIN2A, GRIN2B, GRIN2C, GRIN2D, GRIN3A, GRIN3B, GSN, GUCA1A, GUCA1B, GUCA1C, HEG1, HEPH, HMCN1, HMCN2, HPCA, HPCAL1, HPCAL4, HPGDS, HPSE, HRC, HRNR, HSP90B1, HSPG2, IDS, IFT25, IHH, ITGA1, ITGA10, ITGA11, ITGA2, ITGA2B, ITGA3, ITGA4, ITGA5, ITGA6, ITGA7, ITGA8, ITGA9, ITGAD, ITGAE, ITGAL, ITGAM, ITGAV
10. ITGAX, ITGB1, ITGB2, ITGB3, ITGB4, ITGB5, ITGB6, ITGB7, ITGB8, ITLN1, ITLN2, ITPR1, ITPR2, ITPR3, ITSN1, ITSN2, JAG1, JAG2, KCNIP1, KCNIP2, KCNIP3, KCNIP4, KCNMA1, KCNT1, KLC1, LALBA, LCP1, LETM1, LMAN2, LOXL2, LPCAT1, LPCAT2, LPL, LPO, LRP1, LRP1B, LRP2, LRP4, LRP8, MACF1, MAN1A1, MAN1A2, MAN1B1, MAN1C1, MASP1, MASP2, MBL2, MBTPS1, MC4R, MCFD2
11. MCOLN1, MCOLN2, MCTP1, MCTP2, MCU, MCUB, MCUR1, MEGF6, MEGF8, MELK, MFAP4, MICU1, MICU3, MIPEP, MMP1, MMP10, MMP11, MMP12, MMP13, MMP14, MMP15, MMP16, MMP17, MMP19, MMP2, MMP20, MMP21, MMP24, MMP25, MMP26, MMP27, MMP28, MMP3, MMP7, MMP8, MMP9, MPO, MPTX1, MRC1, MRC2, MT-CO1, MUC2, MYL10, MYL11, MYL12A, MYL12B, MYL2, MYL5, MYL7, MYL9
12. MYLK, MYOC, MYOF, NAALAD2, NAALADL1, NBPF26, NCALD, NCAN, NCS1, NECAB1, NECAB2, NECAB3, NELL1, NELL2, NID1, NID2, NINL, NKD1, NKD2, NOL3, NOS2, NOS3, NOTCH1, NOTCH2NLA, NOTCH2NLB, NOTCH2NLC, NOTCH2NLR, NOX5, NPNT, NPTX1, NPTX2, NPTXR, NRP1, NRP2, NRXN1, NRXN2, NRXN3, NUCB1, NUCB2, OC90, OCM, OCM2, OGDH, OGDHL, OIT3, ORAI1, ORAI2, ORAI3, OTOF, OTOL1
13. OVCH1, OVCH2, P2RX3, P4HTM, PADI1, PADI2, PADI3, PADI4, PAM, PANX1, PCDH1, PCDH10, PCDH11X, PCDH11Y, PCDH12, PCDH15, PCDH17, PCDH18, PCDH19, PCDH20, PCDH7, PCDH8, PCDH9, PCDHA1, PCDHA10, PCDHA11, PCDHA12, PCDHA13, PCDHA2, PCDHA3, PCDHA4, PCDHA5, PCDHA6, PCDHA7, PCDHA8, PCDHA9, PCDHAC1, PCDHAC2, PCDHB1, PCDHB10, PCDHB11, PCDHB12, PCDHB13, PCDHB14, PCDHB15, PCDHB16, PCDHB18P, PCDHB2, PCDHB3, PCDHB4
14. PCDHB5, PCDHB6, PCDHB7, PCDHB8, PCDHB9, PCDHGA1, PCDHGA10, PCDHGA11, PCDHGA12, PCDHGA2, PCDHGA3, PCDHGA4, PCDHGA5, PCDHGA6, PCDHGA7, PCDHGA8, PCDHGA9, PCDHGB1, PCDHGB2, PCDHGB3, PCDHGB4, PCDHGB5, PCDHGB6, PCDHGB7, PCDHGC3, PCDHGC4, PCDHGC5, PCLO, PCSK1, PCSK6, PCSK9, PDCD6, PDP1, PEF1, PICK1, PITPNM1, PITPNM2, PITPNM3, PKD1L1, PKD1L3, PKD2, PKD2L1, PLA2G10, PLA2G12A, PLA2G12B, PLA2G1B, PLA2G2A, PLA2G2C, PLA2G2D, PLA2G2E
15. PLA2G2F, PLA2G3, PLA2G4A, PLA2G4B, PLA2G4D, PLA2G4E, PLA2G4F, PLA2G5, PLCB1, PLCB2, PLCB3, PLCB4, PLCD1, PLCD3, PLCD4, PLCE1, PLCG1, PLCG2, PLCH1, PLCH2, PLCZ1, PLS1, PLS3, PLSCR1, PLSCR2, PLSCR3, PLSCR4, PNCK, PNLIP, PNLIPRP1, PNLIPRP2, PON1, PON2, PON3, PPEF1, PPEF2, PPP2R3A, PPP2R3B, PPP2R3C, PPP3R1, PPP3R2, PRF1, PRKCA, PRKCB, PRKCG, PRKCSH, PROC, PROS1, PROZ, PRSS1
16. PRSS2, PRSS3, PRSS3P2, PTHLH, PTX4, PVALB, PVALEF, PXDN, PXDNL, RAB11FIP3, RAB11FIP4, RASA4, RASA4B, RASAL1, RASEF, RASGRF2, RASGRP1, RASGRP2, RASGRP3, RASGRP4, RCN1, RCN2, RCN3, RCVRN, RELN, REPS1, REPS2, RGN, RHOT1, RHOT2, RPH3A, RPTN, RXFP1, RYR1, RYR2, RYR3, S100A1, S100A11, S100A12, S100A13, S100A16, S100A2, S100A3, S100A4, S100A5, S100A6, S100A7, S100A7A, S100A7L2, S100A8
17. S100A9, S100B, S100G, S100P, S100Z, SARAF, SCG2, SCGN, SCIN, SCUBE1, SCUBE2, SCUBE3, SDF4, SELE, SELENOK, SELL, SELP, SFTPA1, SFTPA2, SFTPD, SGSH, SHH, SLC23A2, SLC24A1, SLC24A2, SLC24A3, SLC24A4, SLC24A5, SLC25A12, SLC25A13, SLC25A23, SLC25A24, SLC25A25, SLC8A1, SLC8A2, SLC8A3, SLC8B1, SMDT1, SMOC1, SMOC2, SNED1, SNTA1, SNTB1, SNTB2, SPARC, SPARCL1, SPATA21, SPOCK2, SPOCK3, SPON2
18. SPTA1, SPTAN1, SRI, SS18L1, SSPOP, SSR1, STIM1, STIM2, STS, SULF1, SULF2, SUMF1, SUMF2, SUSD1, SVEP1, SVIL, SYN3, SYP, SYT1, SYT10, SYT11, SYT2, SYT3, SYT4, SYT5, SYT6, SYT7, SYT9, TCHH, TESC, TGM1, TGM2, TGM3, TGM4, TGM5, TGM6, TGM7, THBS1, THBS2, THBS3, THBS4, TKT, TKTL1, TKTL2, TLL1, TLL2, TMBIM6, TMCO1, TMEM37, TMEM38A
19. TMEM63A, TMEM63B, TMEM63C, TNFAIP6, TNNC1, TNNC2, TPCN1, TPCN2, TPM4, TPO, TPP1, TPT1, TRPA1, TRPC1, TRPC3, TRPC4, TRPC5, TRPC6, TRPC7, TRPM2, TRPM3, TRPM4, TRPM5, TRPM6, TRPM7, TRPM8, TRPV1, TRPV2, TRPV3, TRPV4, TRPV5, TRPV6, TTN, TTYH2, TTYH3, TYROBP, UMODL1, UNC13A, UNC13B, UNC13C, UNC13D, USP32, UTRN, VCAN, VIL1, VILL, VSNL1, VWCE, ZBTB8OS